Hedamycin biosynthetic gene cluster (DoBISCUIT) (part 1 of 2)

Organism: Streptomyces griseoruber; strain ATCC 15422

Genes, in cluster order
- hedU (Heda_00010, AY196994 6378-1, -): polyketide synthase. starter unit; 1.1 PKS
- hedT (Heda_00020, AY196994 9332-6375, -): polyketide synthase. starter unit; 1.1 PKS
  note: orf31
  modules and substrates: 0 malonyl-CoA
  domain order (lower case is inactive): KSQ - AT - ACP
  PMID 15271354: The hedamycin locus implicates a novel aromatic PKS priming mechanism. (Chem Biol. , 2004) PMID 19942143: In vivo and in vitro analysis of the hedamycin polyketide synthase. (Chem Biol. , 2009) Curator's comment: [PMID: 15271354](2004) hedamycinの生合成gene clusterの報告。 hedT: Type I PKS KSq (20-428), ATL(542-859), ACPL (923-969) KS domainのactive site cysteineはglytamineによって置換されており、acetyl starter unitを産生するためにmalonyl-CoAをdecarboxylateするloading moduleとして役立つと示唆される。 AT domainはmalonyl-CoA transferのために必要な保存motifを含む。 hedT破壊株ではhedamycin非産生。 --- [PMID: 19942143](2009) HedS or HedFが鎖合成の開始、伸長に関係しないことがわかったので、HedT and HedUによってコードされるtype I PKSがhedamycin aglyconeの2,4-hexadienyl primer unit合成を担い、それでKS-CLFを直接的にprimeするという生合成モデルを検証。 type I PKS HedT, HedUは発現、精製に失敗したので、HedUのACP domainを分離発現、精製。 このACPは結合したacyl鎖をKS-CLFに移動することを確認。
- hedS (Heda_00030, AY196994 10434-9388, -): putative acyltransferase. 5.1 general function
  note: orf30
  PMID 15271354: The hedamycin locus implicates a novel aromatic PKS priming mechanism. (Chem Biol. , 2004) PMID 19942143: In vivo and in vitro analysis of the hedamycin polyketide synthase. (Chem Biol. , 2009) Curator's comment: [PMID: 15271354](2004) hedamycinの生合成gene clusterの報告。 hedS: Putative 3-oxoacyl-ACP synthase --- [PMID: 19942143](2009) hedS: ketosynthase III(KSIII) HedSとhedFは上記cluster同定論文でstarter unit形成に関与すると考えられていたが、この論文で関係ないことが確認されている。 HedSは細菌のFASに見られるKSIIIのhomologueで、DpsC、ZhuHにも似ている。 Related Reference ACC Q54816 NITE Adria_00290 PmId PMID 10419974: The Streptomyces peucetius dpsC gene determines the choice of starter unit in biosynthesis of the daunorubicin polyketide. (J Bacteriol. , 1999) PMID 10423255: Purification and properties of the Streptomyces peucetius DpsC beta-ketoacyl:acyl carrier protein synthase III that specifies the propionate-starter unit for type II polyketide biosynthesis. (Biochemistry. , 1999) Curator's comment: Blast 5th, id52%, 6e-92 Streptomyces peucetius_dpsC Daunorubicin-doxorubicin polyketide synthase -- [PMID: 10419974](1999) dpsCDを含まないとstarter unitがacetateの化合物しかできない。 DnrG and DpsABEFG + purified DpsCで、starterがpropionyl-CoAのUMW5を産生できる。 DpsDに関しては、内在性の酵素が代替している可能性あり。 DpsCは、aklanonic acidの最初の5C unitを合成するために、DpsG and DpsDと、またはDpsG, DpsD, and DpsABと一緒にKS IIIとして機能するかもしれないとref2で実証されている。 ↓そのref2 --- [PMID: 10423255](1999) abstract 精製されたDpsCは基質としてpropionyl-CoAを使用すること、Ser-118でpropionateによってacylateされることがわかった。 基質特異性は高く、propionyl-CoAのみを利用し、malonyl-C
- hedR (Heda_00040, AY196994 11740-10511, -): putative cytochrome P450. 3.3 modification reduction
  note: orf29
  PMID 15271354: The hedamycin locus implicates a novel aromatic PKS priming mechanism. (Chem Biol. , 2004) Curator's comment: hedamycinの生合成gene clusterの報告。 hedR: Cytochrome P450 配列解析のみ。 HedRはCYP450に最も似ていて、griseorhodin A生合成においてepoxide形成を触媒すると仮定されるgrhO3と40%similarityである。 HedG, HedRは、hedamycinのalkylating能力に関与するepoxideの形成で役割を果たすようだと提唱。 Related Reference ACC Q59831 PmId PMID 7557483: Cloning, characterization and expression of the gene encoding cytochrome P-450sca-2 from Streptomyces carbophilus involved in production of pravastatin, a specific HMG-CoA reductase inhibitor. (Gene. , 1995) Curator's comment: Blast 17th, id42%, 3e-76 Streptomyces carbophilus_CYP105A3 Cytochrome P450 105A3(Cytochrome P450 sca-2) Pravastatin(高コレステロール血症薬)は、ML-236B-NaをStreptomyces carbophilusのcytochrome P-450sca (CytP-450sca) monooxygenase systemによって水酸化することによってつくられる(青カビ(Penicillium citrinum)を用いてML-236Bメバスタチンを生産し、これをStreptomyces carbophilusにより水酸化する二段階発酵法)。P-450sca (CytP-450sca) monooxygenase systemの遺伝子をクローニング、性質を調べている。
- orfH11 (Heda_00050, AY196994 14167-11885, -): putative UvrA-like protein. 4.4 resistance
  note: orf28
  PMID 15271354: The hedamycin locus implicates a novel aromatic PKS priming mechanism. (Chem Biol. , 2004) Curator's comment: hedamycinの生合成gene clusterの報告。 orfH11: UvrA-like drug resistance protein 配列解析のみ。 DNA除去修復に関連したE.coli and Micrococcus luteusのUvrAに強い配列類似あり。 vitroでDNR抵抗性に重要だと確認されているUvrA-like protein DrrCにも66%相同性あり。 Related Reference ACC Q54827 NITE Adria_00370 PmId PMID 8655504: The Streptomyces peucetius drrC gene encodes a UvrA-like protein involved in daunorubicin resistance and production. (J Bacteriol. , 1996) PMID 9835035: The DrrC protein of Streptomyces peucetius, a UvrA-like protein, is a DNA-binding protein whose gene is induced by daunorubicin. (FEMS Microbiol Lett. , 1998) Curator's comment: Blast 31st, id53%, 0.0 Streptomyces peucetius_drrC Daunorubicin resistance protein -- [PMID: 8655504](1996) DrrCはDNAの除去修復に関連するE.coli_UvrAに強いAA配列類似あり。 S.lividansへのdrrC導入はDNR抵抗性を与える。 DNR and DXR antiporterによって抵抗性をもたらすDrrABのシステムと異なり、たぶんゲノムDNAへのDNR and DXRの結合を抑制または不安定化をしうる。 -- 同じ著者らの続報 [PMID: 9835035](1998) E.coliで発現して得たDrrCは、ATPとDNRの存在下でのみ、DNR産生遺伝子のpromoter領域を含むDNA segmentを結合。 S.peucetiusにおけるDrrCの出現はDNR産生の開始と同時に起こり、drrC geneはDNRによって誘導される。 DnrN and DnrI regulatory proteinsはdrrC発現のために必要。 DrrAは、DrrCと同じ様式で調節された。 -- 参照[PMID: 20158521](2010) この論文での実験にdrrCは絡んでいないが、総合的なFigあり。 細胞内DNR濃度が上昇したときに、DNR biosynthetic genes and resistance genesのactivatorであるDnrI のpromoter領域へfeedback阻害のために結合したDNR(本来はDnrNが結合)を、再活性化のために離すことに関連しているのではないかと言っている。
- hedQ (Heda_00060, AY196994 14511-14164, -): putative C-12 oxygenase. anthraquinone; 3.3 modification reduction
  note: orf27
  PMID 15271354: The hedamycin locus implicates a novel aromatic PKS priming mechanism. (Chem Biol. , 2004) Curator's comment: hedamycinの生合成gene clusterの報告。 hedQ: Anthrone oxygenase anthracycline polyketidesにおいてquinone形成に関連すると提唱されているoxygenasesにとても似たタンパクをコードする。 Related Reference ACC Q8VWB4 PmId PMID 12399480: Expression, purification, and characterization of AknX anthrone oxygenase, which is involved in aklavinone biosynthesis in Streptomyces galilaeus. (J Bacteriol. , 2002) Curator's comment: Blast 3rd, id55%, 3e-23 Streptomyces galilaeus(3AR-33)_aknX AknX AknXをE.coliで過剰発現、精製、酵素活性測定。 emodinanthrone → anthraquinone emodinへ変換するanthrone oxygenase activity確認あり。 TcmHのようなoxygen activationのための補欠分子族を持たないので、peroxy anion intermediateを介した異なるメカニズムが提唱されている。 anthranol anionの形成で反応は始まり、それは固定された向きでTrp-67とのπ-π複合体形成によって安定化される。それからhydroperoxyanthroneがdioxygen添加によって形成され、続いてanthraquinone形成のためにdehydrateされる、と提唱されている(Fig9)。 ACC O54259 NITE Nogl_00350 PmId PMID 19255477: Expression, purification and crystallization of the cofactor-independent monooxygenase SnoaB from the nogalamycin biosynthetic pathway. (Acta Crystallogr Sect F Struct Biol Cryst Commun. , 2009) PMID 20052967: Crystal structure of the cofactor-independent monooxygenase SnoaB from Streptomyces nogalater: implications for the reaction mechanism. (Biochemistry. , 2010) Curator's comment: Blast 9th, id52%, 2e-18 Streptomyces nogalater_snoaB SnoaB -- [PMID: 19255477](2009) SnoaBは、 12-deoxy-nogalonic acid → nogalonic acid へのposition12でのoxygen
- hedP (Heda_00070, AY196994 15991-14549, -): putative NDP-hexose 2,3-dehydratase. alpha-L-N,N-dimethylvancosamine beta-D-angolosamine; 2.3 modification addition of sugar moiety
  note: orf26
  PMID 15271354: The hedamycin locus implicates a novel aromatic PKS priming mechanism. (Chem Biol. , 2004) Curator's comment: hedamycinの生合成gene clusterの報告。 hedP: 2,3-Hexose dehydratase hedPについては配列解析のみ。 hedamycinにある2つのsugar moietyの共通生合成経路に割り当てられている。 NDP-4-keto-6-deoxy-D-glu -(HedP)-(HedM)→ NDP-3-amino-4-keto-2,3,6-deoxy-D-glu Related Reference ACC Q9ALN6 NITE Spino_00070 PmId PMID 18345667: In vitro characterization of the enzymes involved in TDP-D-forosamine biosynthesis in the spinosyn pathway of Saccharopolyspora spinosa. (J Am Chem Soc. , 2008) Curator's comment: Blast 35th, id51%, 1e-119 Saccharopolyspora spinosa_spnO Probable NDP-hexose-2,3-dehydratase dTDP-4-keto-6-deoxy-D-glucose 2,3-dehydratase_SpnO dTDP-D-glucose, RfbB(dTDP-D-glucose→dTDP-4-keto-6-deoxy-D-glucose), and either NADH or NADPHと一緒にSpnO and SpnNをインキュベートし、NAD(P)Hの消費量をフォローしてtandem reactionを測定。SpnO or SpnNのどちらかを欠いた場合、消費が見られなかった。 dTDP-3,4-diketo-2,6-dideoxy-D-glucoseは不安定で急速にdTDP and maltolに分解してしまうため、SpnOのみの触媒効率は定量できていない。 -- SpnNはdTDP-3,4-diketo-2,6-dideoxy-D-glucose 3-ketoreductaseであることが他で報告されている。
- orfH10 (Heda_00080, AY196994 16993-16172, -): hypothetical protein. 5.4 hypothetical protein
  note: orf25
  PMID 15271354: The hedamycin locus implicates a novel aromatic PKS priming mechanism. (Chem Biol. , 2004) Curator's comment: hedamycinの生合成gene clusterの報告。 orfH10: Putative hydroxylase 配列解析のみ。Figure 2だとORFの向きが逆。 hedamycin生合成での明白な役割のない遺伝子のひとつ。
- orfH9 (Heda_00090, AY196994 17084-18130, +): putative DeoR family transcriptional regulator. 4.1 transcriptional regulator
  note: orf24
  PMID 15271354: The hedamycin locus implicates a novel aromatic PKS priming mechanism. (Chem Biol. , 2004) Curator's comment: hedamycinの生合成gene clusterの報告。 orfH9: Transcription repressor 配列解析のみ。 transcriptional repressor proteinであると提唱されているDnrOの近いhomologである。 Related Reference ACC Q54822 NITE Adria_00110 PmId PMID 10846224: The dnrO gene encodes a DNA-binding protein that regulates daunorubicin production in Streptomyces peucetius by controlling expression of the dnrN pseudo response regulator gene. (Microbiology. , 2000) PMID 20122958: The activator/repressor protein DnrO of Streptomyces peucetius binds to DNA without changing its topology. (Int J Biol Macromol. , 2010) PMID 20529134: Modulation of dnrN expression by intracellular levels of DnrO and daunorubicin in Streptomyces peucetius. (FEMS Microbiol Lett. , 2010) PMID 20158521: Daunorubicin efflux in Streptomyces peucetius modulates biosynthesis by feedback regulation. (FEMS Microbiol Lett. , 2010) Curator's comment: Blast 7th, id54%, 6e-86 Streptomyces peucetius_dnrO Putative repressor [Adria_00110]transcriptional activator/repressor --- [PMID: 10846224](2000) dnrO::aphII mutant strainはDNR生合成不可能。 このmutant strainにdnrN or dnrI を導入すると生合成可能。 dnrI 発現はDnrNが必要なことがわかっているので、dnrN発現にDnrOが必要ということが示される。 DnrOをE.coliで過剰発現し、抽出液でmobility shift DNA-binding assays。 DnrOはoverlapping dnrN/dnrO(p1) promoter regionへ特異的に結合した。 --- その後、別グループでも報告あり。 [PMID: 20122958][PMID: 20529134][PMID: 20158521](2010) dnrO, dnrN, dnrI, DNRが関与する細胞内DNR濃度維持システムが提唱され
- orfH8 (Heda_00100, AY196994 18735-18085, -): putative oxidoreductase. 5.1 general function
  note: orf23
  PMID 15271354: The hedamycin locus implicates a novel aromatic PKS priming mechanism. (Chem Biol. , 2004) Curator's comment: hedamycinの生合成gene clusterの報告。 orfH8: ACP-phosphodiesterase このORFについて詳細記載なし。 Related Reference ACC P41407 PmId Curator's comment: Blast 228th, id33%, 6e-16 E.coli_azoR(acpD) FMN-dependent NADH-azoreductase E.coliでの実験いままでACP-phosphodiesteraseだと考えられてきたが、aromatic azo化合物のアゾ基を分解する活性を持つことを報告した論文。2004年には構造解析も出ている。
- hedO (Heda_00110, AY196994 19562-18843, -): putative NDP-hexose N,N-dimethyltransferase. 2.3 modification addition of sugar moiety; EC 2.1.1.-
  note: orf22
  PMID 15271354: The hedamycin locus implicates a novel aromatic PKS priming mechanism. (Chem Biol. , 2004) Curator's comment: hedamycinの生合成gene clusterの報告。 hedO: N,N-di-Methyltransferase 配列解析のみ。 Figure 2だとORFの向きが逆。 alpha-L-N,N-dimethylvancosamine (3-dimethylamino-2,3,6-trideoxy-3-C-methyl-alpha-L-lyxo-hexopyranose)の生合成経路に割り当てられている。 参照しているのはvancomycin gene clusterでのdTDP-L-vancosamine生合成経路。 Related Reference ACC Q9ZGH6 NITE Pikro_00100 PmId PMID 9770448: A gene cluster for macrolide antibiotic biosynthesis in Streptomyces venezuelae: architecture of metabolic diversity. (Proc Natl Acad Sci U S A. , 1998) PMID 12119032: Expression, purification, and characterization of two N,N-dimethyltransferases, tylM1 and desVI, involved in the biosynthesis of mycaminose and desosamine. (Biochemistry. , 2002) Curator's comment: Blast 11th, id52%, 1e-60 Streptomyces venezuelae_desVI N,N-dimethyltransferase --- [PMID: 9770448](1998) 12員環骨格を持つMethymycin and Neomethymycinと、14員環骨格を持つNarbomycin and Pikromycinの生合成で共有されるclusterの同定。 DesVI: N,N-Dimethyltransferase desI, desII, desIII, desIV, desV, desVI, and desVIII はdeoxysugar生合成を担う。 desVI のDeletion/replacement mutationにより、methymycin, neomethymycin, narbomycin, and pikromycinは非産生。それらのaglyconeである10-deoxymethynolide and narbonolideを蓄積。 --- [PMID: 12119032](2002)abstract N,N-dimethyltransferasesであるtylM1 and desVI の過剰発現、精製、触媒機能確認。 TylM1 and DesVI はhomodimeric proteinで、ほとんど同じ生化学的特性を持つ。
- hedN (Heda_00120, AY196994 19783-20748, +): putative NDP-hexose C-4 ketoreductase. 2.3 modification addition of sugar moiety
  note: orf21
  PMID 15271354: The hedamycin locus implicates a novel aromatic PKS priming mechanism. (Chem Biol. , 2004) Curator's comment: hedamycinの生合成gene clusterの報告。 hedN: Diphospho-4-keto-2,3,6-trideoxyhexulose reductase 配列解析のみ。 Figure 2だとORFの向きが逆。 beta-D-angolosamine (3-dimethylamino-2,3,6-trideoxy-beta-D-arabino-hexopyranose)の生合成での4-KRに割り当てられている。 参照しているのはvancomycin gene clusterでのdTDP-L-vancosamine生合成経路。 Related Reference ACC O33708 NITE Adria_00200 PmId PMID 9209071: Cloning and characterization of the Streptomyces peucetius dnmZUV genes encoding three enzymes required for biosynthesis of the daunorubicin precursor thymidine diphospho-L-daunosamine. (J Bacteriol. , 1997) PMID 10631513: A two-plasmid system for the glycosylation of polyketide antibiotics: bioconversion of epsilon-rhodomycinone to rhodomycin D. (Chem Biol. , 1999) PMID 9447597: Production of the antitumor drug epirubicin (4'-epidoxorubicin) and its precursor by a genetically engineered strain of Streptomyces peucetius. (Nat Biotechnol. , 1998) Curator's comment: Blast 7th, id44%, 4e-50 Streptomyces peucetius_dnmV Thymidine diphospho-4-keto-2,3,6-trideoxyhexulose reductase [Adria_00200]NDP-hexose C-4 ketoreductase -- [PMID: 9209071](1997) dnmV: 4-keto基の還元 dnmV不活化mutant産物解析と相補による回復から、daunosamine生合成に関与することは確認されている。dTDP-4-ketodeoxyhexulose ketoreductase機能の割り当ては配列解析に基づく。 -- [PMID: 10631513](1999) 異種性ホストにおけるL-daunosamineの生合成と付着のための最少の情報は、dnmLMJVUTS genesによってコードされる。 DnmVとavrE and eryBIV genesの産物は、DNR and DXRに由来する4'-epimeric a
- hedM (Heda_00130, AY196994 20750-21868, +): putative NDP-hexose C-3 aminotransferase. alpha-L-N,N-dimethylvancosamine beta-D-angolosamine; 2.3 modification addition of sugar moiety; EC 2.6.1.-
  note: orf20
  PMID 15271354: The hedamycin locus implicates a novel aromatic PKS priming mechanism. (Chem Biol. , 2004) Curator's comment: hedamycinの生合成gene clusterの報告。 hedM: Aminotransferase 配列解析のみ。 Figure 2だとORFの向きが逆。 hedamycinにある2つのsugar moietyの共通生合成経路に割り当てられている。 NDP-4-keto-6-deoxy-D-glu -(HedP)-(HedM)→ NDP-3-amino-4-keto-2,3,6-deoxy-D-glu Related Reference ACC Q2PC67 NITE Rubra_00230 PmId PMID 16614891: Functional characterization of ketoreductase (rubN6) and aminotransferase (rubN4) genes in the gene cluster of Streptomyces achromogenes var. rubradiris. (Biotechnol Lett. , 2006) Curator's comment: Blast 8th, id76%, 1e-163 Streptomyces achromogenes subsp. rubradiris_rubN4 Putative aminotransferase abstract: rubN6 and rubN4をHis-tagged fusion proteinsとしてE.coliで異種性に発現。 それぞれのTDP-glucose 4-ketoreductase and TDP-glucose 3-aminotransferaseの機能性を、in vitro enzyme assayによって検証。 ACC Q9F837 NITE Megalo_00050 PmId PMID 16514147: In vivo characterization of the dTDP-D-desosamine pathway of the megalomicin gene cluster from Micromonospora megalomicea. (Microbiology. , 2006) PMID 20418422: TDP-L-megosamine biosynthesis pathway elucidation and megalomicin a production in Escherichia coli. (Appl Environ Microbiol. , 2010) Curator's comment: Blast 19th, id73%, 1e-152 Micromonospora megalomicea subsp. nigra_megDII TDP-3-keto-6-deoxyhexose 3-aminotransaminase [DoBISCUIT]NDP-hexose C-3 aminotransferase 異なる遺伝子セットを含んだオペロンによってE.coliで産生されたdTDP-sugar中間体のLC/MS/MS解析。セットの組み合わせによりMegDII の機能は確立されている。 MegDII は、desosamin
- hedL (Heda_00140, AY196994 23109-21967, -): putative C-glycosyltransferase. 2.3 modification addition of sugar moiety
- orfH7 (Heda_00150, AY196994 23954-23172, -): putative drug resistance ABC transporter permease protein. 4.3 transport
  note: orf18
  PMID 15271354: The hedamycin locus implicates a novel aromatic PKS priming mechanism. (Chem Biol. , 2004) Curator's comment: hedamycinの生合成gene clusterの報告。 orfH7: ABC transporter 配列解析から、OrfH6 and OrfH7はABC transporter systemsを形成すると提唱されている。 orfH6 and orfH7は、抗生物質産生のある放線菌のABC transporter systemsをコードする遺伝子に似ている。avilamycin生合成gene clusterのresistance factor AviABC1-AviABC2に高い相同性あり。 Related Reference ACC Q9F5K3 NITE Avil_00360 PmId PMID 11181344: An ATP-binding cassette transporter and two rRNA methyltransferases are involved in resistance to avilamycin in the producer organism Streptomyces viridochromogenes Tu57. (Antimicrob Agents Chemother. , 2001) Curator's comment: Blast 85th, id38%, 4e-35 Streptomyces viridochromogenes_AviABC2 Putative transmembrane protein S. lividans TK66にてaviABC1, aviABC2, aviRa, aviRb発現。 --> avilamycin resistance (avilamycin A inhibited poly(U)-directed polyphenylalanine synthesis) ACC P32011 NITE Adria_00140 PmId PMID 1924314: A bacterial analog of the mdr gene of mammalian tumor cells is present in Streptomyces peucetius, the producer of daunorubicin and doxorubicin. (Proc Natl Acad Sci U S A. , 1991) PMID 9006006: Expression and characterization of DrrA and DrrB proteins of Streptomyces peucetius in Escherichia coli: DrrA is an ATP binding protein. (J Bacteriol. , 1997) PMID 15709779: Biochemical characterization of domains in the membrane subunit DrrB that interact with the ABC subunit DrrA: identification of a conserved motif. (Biochemistry. , 2005) PMID
- orfH6 (Heda_00160, AY196994 24976-23972, -): putative drug resistance ABC transporter ATP-binding protein. 4.3 transport
  note: orf17
  PMID 15271354: The hedamycin locus implicates a novel aromatic PKS priming mechanism. (Chem Biol. , 2004) Curator's comment: hedamycinの生合成gene clusterの報告。 orfH6: ATP-binding protein 配列解析から、OrfH6 and OrfH7はABC transporter systemsを形成すると提唱されている。 orfH6 and orfH7は、抗生物質産生のある放線菌のABC transporter systemsをコードする遺伝子に似ている。avilamycin生合成gene clusterのresistance factor AviABC1-AviABC2に高い相同性あり。 Related Reference ACC Q9F5K4 NITE Avil_00350 PmId PMID 11181344: An ATP-binding cassette transporter and two rRNA methyltransferases are involved in resistance to avilamycin in the producer organism Streptomyces viridochromogenes Tu57. (Antimicrob Agents Chemother. , 2001) Curator's comment: BLAST id55% Streptomyces viridochromogenes_aviABC1 Putative ATP binding protein S. lividans TK66にてaviABC1, aviABC2, aviRa, aviRb発現。 --> avilamycin resistance (avilamycin A inhibited poly(U)-directed polyphenylalanine synthesis) ACC P32010 NITE Adria_00130 PmId PMID 1924314: A bacterial analog of the mdr gene of mammalian tumor cells is present in Streptomyces peucetius, the producer of daunorubicin and doxorubicin. (Proc Natl Acad Sci U S A. , 1991) PMID 9006006: Expression and characterization of DrrA and DrrB proteins of Streptomyces peucetius in Escherichia coli: DrrA is an ATP binding protein. (J Bacteriol. , 1997) PMID 15709779: Biochemical characterization of domains in the membrane subunit DrrB that interact with the ABC subunit DrrA: identification of a conserved motif. (Biochemistry. , 2005) PMID 19063901: 